EC 2.1.1.112: glucuronoxylan 4-O-methyltransferase (BRENDA)
Reaction: S-adenosyl-L-methionine + glucuronoxylan D-glucuronate = S-adenosyl-L-homocysteine + glucuronoxylan 4-O-methyl-D-glucuronate
Class: Transferases > Transferring one-carbon groups > Methyltransferases

Protein:
- Pisum sativum [Baydoun 1989, Baydoun 1999]

Substrates and products:
- S-adenosyl-L-methionine + glucuronoxylan D-glucuronate -> S-adenosyl-L-homocysteine + glucuronoxylan 4-O-methyl-D-glucuronate; Pisum sativum [Baydoun 1989]

Metals and ions:
- Co2+ (1 mM); Pisum sativum [Baydoun 1989]

Activators (+):
- UDP-D-glucuronic acid; Pisum sativum [Baydoun 1989]
- UDP-D-xylose; Pisum sativum [Baydoun 1989]

Inhibitors (-):
- acetyl-CoA; Pisum sativum [Baydoun 1989]

Localisation:
- Golgi membrane (low and medium membrane); Pisum sativum [Baydoun 1999]

Source tissue:
- epicotyl; Pisum sativum [Baydoun 1989, Baydoun 1999]

pH optimum:
- 8; Pisum sativum [Baydoun 1989]

References:
[Baydoun 1989] Baydoun, E.A.H.; Usta, J.A.R.; Waldron, K.W.; Brett, C.T. A methyltransferase involved in the biosynthesis of 4-O-methylglucuronoxylan in ethiolated pea epicotyls (1989), J. Plant Physiol., 135, 81-85.
[Baydoun 1999] Baydoun, E.A.H.; Rizk, S.E.; Brett, C.T. Localisation of methyltransferases involved in glucuronoxylan and pectin methylation in the golgi apparatus in etiolated pea epicotyls (1999), J. Plant Physiol., 155, 240-244.